6-(bromomethylene)tetrahydro-3-(1-naphthaleneyl)-2H-pyran-2-one
organism not stated, Comparative Toxicogenomics Database, MeSH C068314

6-(bromomethylene)tetrahydro-3-(1-naphthaleneyl)-2H-pyran-2-one results in decreased activity of protein:
- PNPLA8 (PMID 22584685)
